# TBC1D17
Organism: Homo sapiens

Complexes listed under this subunit:
- HT_DM_Cluster84: HADHA, MXRA7, PUS10, TBC1D15, TBC1D17, ABITRAM [Compleat; PMID 22036573]